N1-(3-Aminopropyl)agmatine
KEGG compound C20560
Also called: N1-Aminopropylagmatine; N1-(Aminopropyl)agmatine

Properties:
* Formula: C8H21N5
* Exact mass: 187.1797
* Mol weight: 187.29

Reactions:
* S-Adenosylmethioninamine + Agmatine <=> 5'-Methylthioadenosine + N1-(3-Aminopropyl)agmatine (R10338, EC 2.5.1.104)
* N1-(3-Aminopropyl)agmatine + H2O <=> Spermidine + Urea (R10347, EC 3.5.3.24)
* N1-[(S)-3-amino-3-carboxypropyl]agmatine <=> N1-(3-Aminopropyl)agmatine + CO2 (R13284, EC 4.1.1.127)

Pathways:
* Arginine and proline metabolism (map00330)
* Metabolic pathways (map01100)
* Biosynthesis of secondary metabolites (map01110)

Cross-references:
* PubChem: 172232297
* PDB-CCD: AG3[PDBj]
